An enzyme

## Reaction
- [protein]-L-serine = [protein]-D-serine

## Reactions in KEGG
- omega-Agatoxin IVC <=> omega-Agatoxin IVB (R05175)

## Substrates
- [protein]-L-serine

## Products
- [protein]-D-serine

The enzyme described above: protein-serine epimerase
EC 5.1.1.16
Class: Isomerases > Racemases and epimerases > Acting on amino acids and derivatives
Systematic name: [protein]-serine epimerase
Also called: protein-serine racemase

## Comment
- The enzyme specifically interconverts the configuration of Ser-46 of the peptide omega-agatoxin-KT, found in the venom of the funnel web spider, Agelenopsis aperta, but not that of the other serine residue, Ser-28.

## History
- EC 5.1.1.16 created 1999

## References
- Shikata Y et al. Isolation and characterization of a peptide isomerase from funnel web spider venom. J Biol Chem 270:16719-23 (1995) PMID:7622482
